MNXR205228: reaction in the MetaNetX namespace

Reaction: (5Z,8Z,11Z,14Z)-eicosatetraenoate + H(+) + O2 + NADPH = 17-hydroxy-(5Z,8Z,11Z,14Z)-eicosatetraenoate + NADP(+) + H2O
Mass and charge balanced.
Compounds:
- (5Z,8Z,11Z,14Z)-eicosatetraenoate (MNXM1107770; chebi:32395), C20H31O2, charge -1, SMILES CCCCC/C=C\C/C=C\C/C=C\C/C=C\CCCC(=O)[O-]
- H(+) (MNXM1; mnx:PROTON), H, charge 1, SMILES [H+]
- O2 (MNXM735438; chebi:15379), O2, charge 0, SMILES O=O
- NADPH (MNXM738702; chebi:57783), C21H26N7O17P3, charge -4, SMILES NC(=O)C1=CN([C@@H]2O[C@H](COP(=O)([O-])OP(=O)([O-])OC[C@H]3O[C@@H](N4C=NC5=C4N=CN=C5N)[C@H](OP(=O)([O-])[O-])[C@@H]3O)[C@@H](O)[C@H]2O)C=CC1
- 17-hydroxy-(5Z,8Z,11Z,14Z)-eicosatetraenoate (MNXM33601; chebi:132016), C20H31O3, charge -1, SMILES CCCC(O)C/C=C\C/C=C\C/C=C\C/C=C\CCCC(=O)[O-]
- NADP(+) (MNXM5; chebi:58349), C21H25N7O17P3, charge -3, SMILES NC(=O)C1=CC=C[N+]([C@@H]2O[C@H](COP(=O)([O-])OP(=O)([O-])OC[C@H]3O[C@@H](N4C=NC5=C4N=CN=C5N)[C@H](OP(=O)([O-])[O-])[C@@H]3O)[C@@H](O)[C@H]2O)=C1
- H2O (WATER; mnx:WATER), H2O, charge 0, SMILES [H]O[H]

The same reaction in each source database:
- VMH HMR_0938: O2 + h + Nicotinamide adenine dinucleotide phosphate - reduced + arachidonate => Water + Nicotinamide adenine dinucleotide phosphate + 17-Hydroxy-5Z,8Z,11Z,14Z-Eicosatetraenoic Acid
